UMP biosynthesis via de novo pathway in Rhizobium etli (strain CIAT 652)

Class: Pyrimidine metabolism

Sub-pathway: (S)-dihydroorotate from bicarbonate
Step 2 of 3: Aspartate carbamoyltransferase catalytic subunit, gene pyrB (RHECIAT_CH0001715), UniProt B3PW37, EC 2.1.3.2
  carbamoyl phosphate + L-aspartate = N-carbamoyl-L-aspartate + phosphate + H(+) [RHEA:20013]
  Evidence for the pathway: by sequence model
Step 3 of 3: Dihydroorotase, gene pyrC (RHECIAT_CH0000540), UniProt B3Q0A1, EC 3.5.2.3
  (S)-dihydroorotate + H2O = N-carbamoyl-L-aspartate + H(+) [RHEA:24296]
  Cofactors: Zn(2+)
  Evidence for the pathway: by sequence model

Sub-pathway: orotate from (S)-dihydroorotate (quinone route)
Step 1 of 1: Dihydroorotate dehydrogenase (quinone), gene pyrD (RHECIAT_CH0000610), UniProt B3PNN8, EC 1.3.5.2
  (S)-dihydroorotate + a quinone = orotate + a quinol [RHEA:30187]
  Cofactors: FMN
  Location: Cell membrane; Peripheral membrane protein
  Function: Catalyzes the conversion of dihydroorotate to orotate with quinone as electron acceptor.
  Evidence for the pathway: by sequence model

Sub-pathway: UMP from orotate
Step 1 of 2: Orotate phosphoribosyltransferase, gene pyrE (RHECIAT_CH0000545), UniProt B3Q0A6, EC 2.4.2.10
  orotidine 5'-phosphate + diphosphate = orotate + 5-phospho-alpha-D-ribose 1-diphosphate [RHEA:10380]
  Cofactors: Mg(2+)
  Evidence for the pathway: by sequence model
Step 2 of 2: Orotidine 5'-phosphate decarboxylase, gene pyrF (RHECIAT_CH0000352), UniProt B3PYJ5, EC 4.1.1.23
  orotidine 5'-phosphate + H(+) = UMP + CO2 [RHEA:11596]
  Function: Catalyzes the decarboxylation of orotidine 5'-monophosphate (OMP) to uridine 5'-monophosphate (UMP).
  Evidence for the pathway: by sequence model
